RHEA:27465: D-glycero-beta-D-manno-heptose 1-phosphate adenylyltransferase

Enzyme classification: EC 2.7.7.70, D-glycero-beta-D-manno-heptose 1-phosphate adenylyltransferase
Equation: D-glycero-beta-D-manno-heptose 1-phosphate + ATP + H(+) = ADP-D-glycero-beta-D-manno-heptose + diphosphate
Participants:
- D-glycero-beta-D-manno-heptose 1-phosphate [D-glycero-β-D-manno-heptose 1-phosphate(2−)]: CHEBI:61593; formula C7H13O10P, charge -2; SMILES O=P([O-])([O-])O[C@@H]1O[C@H]([C@H](O)CO)[C@@H](O)[C@H](O)[C@@H]1O
- ATP [ATP(4−)]: CHEBI:30616; formula C10H12N5O13P3, charge -4; SMILES Nc1ncnc2c1ncn2[C@@H]1O[C@H](COP(=O)([O-])OP(=O)([O-])OP(=O)([O-])[O-])[C@@H](O)[C@H]1O
- H(+) [hydron]: CHEBI:15378; formula H, charge 1; SMILES [H+]
- ADP-D-glycero-beta-D-manno-heptose [ADP-D-glycero-β-D-manno-heptose(2−)]: CHEBI:59967; formula C17H25N5O16P2, charge -2; SMILES Nc1ncnc2c1ncn2[C@@H]1O[C@H](COP(=O)([O-])OP(=O)([O-])O[C@@H]2O[C@H]([C@H](O)CO)[C@@H](O)[C@H](O)[C@@H]2O)[C@@H](O)[C@H]1O
- diphosphate [diphosphate(3−)]: CHEBI:33019; formula HO7P2, charge -3; SMILES O=P([O-])([O-])OP(=O)([O-])O
Reaction SMILES (left to right): [H][C@]1([C@H](O)CO)O[C@@H](OP(=O)([O-])[O-])[C@@H](O)[C@@H](O)[C@@H]1O.NC1=NC=NC2=C1N=CN2[C@@H]1O[C@H](COP(=O)([O-])OP(=O)([O-])OP(=O)([O-])[O-])[C@@H](O)[C@H]1O.[H+]>>[H][C@]1([C@H](O)CO)O[C@@H](OP(=O)([O-])OP(=O)([O-])OC[C@H]2O[C@@H](N3C=NC4=C(N)N=CN=C43)[C@H](O)[C@@H]2O)[C@@H](O)[C@@H](O)[C@@H]1O.O=P([O-])([O-])OP(=O)([O-])O
Status: approved, chemically balanced.
Gene Ontology function: GO:0033786 heptose-1-phosphate adenylyltransferase activity
Cross-references: EcoCyc RXN0-4342; MetaCyc RXN0-4342; KEGG R05644

Enzymes curated in Swiss-Prot (200 proteins, 200 organisms):
- Bordetella bronchiseptica (strain ATCC BAA-588 / NCTC 13252 / RB50) (Alcaligenes bronchisepticus): BB4463, D-beta-D-heptose 1-phosphate adenylyltransferase (Q7WF17; experimental; PMID:20050615)
- Escherichia coli (strain K12): hldE, Bifunctional protein HldE (P76658; experimental; PMID:11751812)
- Acidiphilium cryptum (strain JF-5): hldE, Bifunctional protein HldE (A5FVE7; by sequence model)
- Actinobacillus pleuropneumoniae (Haemophilus pleuropneumoniae): hldE, Bifunctional protein HldE (Q8GLU7)
- Actinobacillus pleuropneumoniae serotype 5b (strain L20): hldE, Bifunctional protein HldE (A3MZC0; by sequence model)
- Actinobacillus succinogenes (strain ATCC 55618 / DSM 22257 / CCUG 43843 / 130Z): hldE, Bifunctional protein HldE (A6VP06; by sequence model)
- Aeromonas hydrophila subsp. hydrophila (strain ATCC 7966 / DSM 30187 / BCRC 13018 / CCUG 14551 / JCM 1027 / KCTC 2358 / NCIMB 9240 / NCTC 8049): hldE, Bifunctional protein HldE (A0KPL4; by sequence model)
- Aeromonas salmonicida (strain A449): hldE, Bifunctional protein HldE (A4SIG6; by sequence model)
- Alcanivorax borkumensis (strain ATCC 700651 / DSM 11573 / NCIMB 13689 / SK2): hldE, Bifunctional protein HldE (Q0VM60; by sequence model)
- Aliarcobacter butzleri (strain RM4018) (Arcobacter butzleri): hldE, Bifunctional protein HldE (A8EVR4; by sequence model)
- Aliivibrio fischeri (strain ATCC 700601 / ES114) (Vibrio fischeri): hldE, Bifunctional protein HldE (Q5E2L7; by sequence model)
- Aliivibrio fischeri (strain MJ11) (Vibrio fischeri): hldE, Bifunctional protein HldE (B5FB67; by sequence model)
- Aliivibrio salmonicida (strain LFI1238) (Vibrio salmonicida (strain LFI1238)): hldE, Bifunctional protein HldE (B6ELZ7; by sequence model)
- Alkalilimnicola ehrlichii (strain ATCC BAA-1101 / DSM 17681 / MLHE-1): hldE, Bifunctional protein HldE (Q0A4T7; by sequence model)
- Azorhizobium caulinodans (strain ATCC 43989 / DSM 5975 / JCM 20966 / LMG 6465 / NBRC 14845 / NCIMB 13405 / ORS 571): hldE, Bifunctional protein HldE (A8I5B0; by sequence model)
- Azotobacter vinelandii (strain DJ / ATCC BAA-1303): hldE, Bifunctional protein HldE (C1DGT9; by sequence model)
- Blochmanniella floridana: hldE, Bifunctional protein HldE (Q7VQQ6; by sequence model)
- Blochmanniella pennsylvanica (strain BPEN): hldE, Bifunctional protein HldE (Q493X3; by sequence model)
- Bradyrhizobium diazoefficiens (strain JCM 10833 / BCRC 13528 / IAM 13628 / NBRC 14792 / USDA 110): hldE, Bifunctional protein HldE (Q89HR3; by sequence model)
- Bradyrhizobium sp. (strain BTAi1 / ATCC BAA-1182): hldE, Bifunctional protein HldE (A5EN78; by sequence model)
- Bradyrhizobium sp. (strain ORS 278): hldE, Bifunctional protein HldE (A4YYB6; by sequence model)
- Campylobacter concisus (strain 13826): hldE, Bifunctional protein HldE (A7ZE26; by sequence model)
- Campylobacter curvus (strain 525.92): hldE, Bifunctional protein HldE (A7GZF6; by sequence model)
- Campylobacter fetus subsp. fetus (strain 82-40): hldE, Bifunctional protein HldE (A0RQR9; by sequence model)
- Campylobacter jejuni (strain RM1221): hldE, Bifunctional protein HldE (Q5HTW1; by sequence model)
- Campylobacter jejuni subsp. doylei (strain ATCC BAA-1458 / RM4099 / 269.97): hldE, Bifunctional protein HldE (A7H2L7; by sequence model)
- Campylobacter jejuni subsp. jejuni serotype O:2 (strain ATCC 700819 / NCTC 11168): hldE, Bifunctional protein HldE (Q6TG09)
- Campylobacter jejuni subsp. jejuni serotype O:23/36 (strain 81-176): hldE, Bifunctional protein HldE (A1W0D6; by sequence model)
- Campylobacter jejuni subsp. jejuni serotype O:6 (strain 81116 / NCTC 11828): hldE, Bifunctional protein HldE (A8FMK8; by sequence model)
- Caulobacter sp. (strain K31): hldE, Bifunctional protein HldE (B0T663; by sequence model)
- Caulobacter vibrioides (strain ATCC 19089 / CIP 103742 / CB 15) (Caulobacter crescentus): hldE, Bifunctional protein HldE (Q9A2C5; by sequence model)
- Chromohalobacter israelensis (strain ATCC BAA-138 / DSM 3043 / CIP 106854 / NCIMB 13768 / 1H11) (Chromohalobacter salexigens): hldE, Bifunctional protein HldE (Q1R1M6; by sequence model)
- Citrifermentans bemidjiense (strain ATCC BAA-1014 / DSM 16622 / JCM 12645 / Bem) (Geobacter bemidjiensis): hldE, Bifunctional protein HldE (B5EEZ1; by sequence model)
- Citrobacter koseri (strain ATCC BAA-895 / CDC 4225-83 / SGSC4696): hldE, Bifunctional protein HldE (A8APT1; by sequence model)
- Coxiella burnetii (strain Dugway 5J108-111): hldE, Bifunctional protein HldE (A9KDJ2; by sequence model)
- Coxiella burnetii (strain RSA 331 / Henzerling II): hldE, Bifunctional protein HldE (A9N9S2; by sequence model)
- Coxiella burnetii (strain RSA 493 / Nine Mile phase I): hldE, Bifunctional protein HldE (Q83B60; by sequence model)
- Cronobacter sakazakii (strain ATCC BAA-894) (Enterobacter sakazakii): hldE, Bifunctional protein HldE (A7MP93; by sequence model)
- Desulfatibacillum aliphaticivorans: hldE, Bifunctional protein HldE (B8FB71; by sequence model)
- Dichelobacter nodosus (strain VCS1703A): hldE, Bifunctional protein HldE (A5EWS4; by sequence model)
- Ectopseudomonas mendocina (strain ymp) (Pseudomonas mendocina): hldE, Bifunctional protein HldE (A4XPU9; by sequence model)
- Edwardsiella ictaluri (strain 93-146): hldE, Bifunctional protein HldE (C5BHH2; by sequence model)
- Enterobacter sp. (strain 638): hldE, Bifunctional protein HldE (A4WEI4; by sequence model)
- Erwinia tasmaniensis (strain DSM 17950 / CFBP 7177 / CIP 109463 / NCPPB 4357 / Et1/99): hldE, Bifunctional protein HldE (B2VGJ9; by sequence model)
- Escherichia coli (strain 55989 / EAEC): hldE, Bifunctional protein HldE (B7LGY7; by sequence model)
- Escherichia coli (strain ATCC 8739 / DSM 1576 / NBRC 3972 / NCIMB 8545 / WDCM 00012 / Crooks): hldE, Bifunctional protein HldE (B1IRR4; by sequence model)
- Escherichia coli (strain K12 / DH10B): hldE, Bifunctional protein HldE (B1XG57; by sequence model)
- Escherichia coli (strain K12 / MC4100 / BW2952): hldE, Bifunctional protein HldE (C4ZQW9; by sequence model)
- Escherichia coli (strain SE11): hldE, Bifunctional protein HldE (B6I423; by sequence model)
- Escherichia coli (strain SMS-3-5 / SECEC): hldE, Bifunctional protein HldE (B1LF43; by sequence model)
- Escherichia coli (strain UTI89 / UPEC): hldE, Bifunctional protein HldE (Q1R6S9; by sequence model)
- Escherichia coli O127:H6 (strain E2348/69 / EPEC): hldE, Bifunctional protein HldE (B7UIW0; by sequence model)
- Escherichia coli O139:H28 (strain E24377A / ETEC): hldE, Bifunctional protein HldE (A7ZRT3; by sequence model)
- Escherichia coli O157:H7: hldE, Bifunctional protein HldE (Q7AAQ7; by sequence model)
- Escherichia coli O157:H7 (strain EC4115 / EHEC): hldE, Bifunctional protein HldE (B5YR91; by sequence model)
- Escherichia coli O17:K52:H18 (strain UMN026 / ExPEC): hldE, Bifunctional protein HldE (B7ND40; by sequence model)
- Escherichia coli O1:K1 / APEC: hldE, Bifunctional protein HldE (A1AFX4; by sequence model)
- Escherichia coli O45:K1 (strain S88 / ExPEC): hldE, Bifunctional protein HldE (B7MAC8; by sequence model)
- Escherichia coli O6:H1 (strain CFT073 / ATCC 700928 / UPEC): hldE, Bifunctional protein HldE (Q8FDH5; by sequence model)
- Escherichia coli O6:K15:H31 (strain 536 / UPEC): hldE, Bifunctional protein HldE (Q0TD55; by sequence model)
- Escherichia coli O7:K1 (strain IAI39 / ExPEC): hldE, Bifunctional protein HldE (B7NJR5; by sequence model)
- Escherichia coli O8 (strain IAI1): hldE, Bifunctional protein HldE (B7LZK1; by sequence model)
- Escherichia coli O81 (strain ED1a): hldE, Bifunctional protein HldE (B7N0K1; by sequence model)
- Escherichia coli O9:H4 (strain HS): hldE, Bifunctional protein HldE (A8A4K6; by sequence model)
- Escherichia fergusonii (strain ATCC 35469 / DSM 13698 / CCUG 18766 / IAM 14443 / JCM 21226 / LMG 7866 / NBRC 102419 / NCTC 12128 / CDC 0568-73): hldE, Bifunctional protein HldE (B7LQC9; by sequence model)
- Geobacter metallireducens (strain ATCC 53774 / DSM 7210 / GS-15): hldE, Bifunctional protein HldE (Q39X60; by sequence model)
- Geobacter sulfurreducens (strain ATCC 51573 / DSM 12127 / PCA): hldE, Bifunctional protein HldE (Q74BF6; by sequence model)
- Geotalea uraniireducens (strain Rf4) (Geobacter uraniireducens): hldE, Bifunctional protein HldE (A5G6F4; by sequence model)
- Gluconacetobacter diazotrophicus (strain ATCC 49037 / DSM 5601 / CCUG 37298 / CIP 103539 / LMG 7603 / PAl5): hldE, Bifunctional protein HldE (A9HDB1; by sequence model)
- Gluconobacter oxydans (strain 621H) (Gluconobacter suboxydans): hldE, Bifunctional protein HldE (Q5FS52; by sequence model)
- Granulibacter bethesdensis (strain ATCC BAA-1260 / CGDNIH1): hldE, Bifunctional protein HldE (Q0BUU1; by sequence model)
- Haemophilus ducreyi (strain 35000HP / ATCC 700724): hldE, Bifunctional protein HldE (Q7VM30; by sequence model)
- Haemophilus influenzae (strain 86-028NP): hldE, Bifunctional protein HldE (Q4QKN8; by sequence model)
- Haemophilus influenzae (strain ATCC 51907 / DSM 11121 / KW20 / Rd): hldE, Bifunctional protein HldE (O05074; by sequence model)
- Haemophilus influenzae (strain PittEE): hldE, Bifunctional protein HldE (A5UCC3; by sequence model)
- Haemophilus influenzae (strain PittGG): hldE, Bifunctional protein HldE (A5UEH8; by sequence model)
- Hahella chejuensis (strain KCTC 2396): hldE, Bifunctional protein HldE (Q2SN34; by sequence model)
- Halorhodospira halophila (strain DSM 244 / SL1) (Ectothiorhodospira halophila (strain DSM 244 / SL1)): hldE, Bifunctional protein HldE (A1WZB3; by sequence model)
- Helicobacter acinonychis (strain Sheeba): hldE, Bifunctional protein HldE (Q17WK1; by sequence model)
- Helicobacter hepaticus (strain ATCC 51449 / 3B1): hldE, Bifunctional protein HldE (Q7VFZ3; by sequence model)
- Helicobacter pylori (strain ATCC 700392 / 26695) (Campylobacter pylori): hldE, Bifunctional protein HldE (O25529; by sequence model)
- Helicobacter pylori (strain DSM 105292 / G27): hldE, Bifunctional protein HldE (B5Z7L8; by sequence model)
- Helicobacter pylori (strain HPAG1): hldE, Bifunctional protein HldE (Q1CT14; by sequence model)
- Helicobacter pylori (strain J99 / ATCC 700824) (Campylobacter pylori J99): hldE, Bifunctional protein HldE (Q9ZKZ0; by sequence model)
- Helicobacter pylori (strain P12): hldE, Bifunctional protein HldE (B6JM82; by sequence model)
- Helicobacter pylori (strain Shi470): hldE, Bifunctional protein HldE (B2USX2; by sequence model)
- Histophilus somni (strain 129Pt) (Haemophilus somnus): hldE, Bifunctional protein HldE (Q0I1X5; by sequence model)
- Hydrogenovibrio crunogenus (strain DSM 25203 / XCL-2) (Thiomicrospira crunogena): hldE, Bifunctional protein HldE (Q31IC2; by sequence model)
- Hyphomonas neptunium (strain ATCC 15444): hldE, Bifunctional protein HldE (Q0C190; by sequence model)
- Klebsiella pneumoniae subsp. pneumoniae (strain ATCC 700721 / MGH 78578): hldE, Bifunctional protein HldE (A6TE31; by sequence model)
- Klebsiella variicola (strain 342) (Klebsiella pneumoniae): hldE, Bifunctional protein HldE (B5XU40; by sequence model)
- Koribacter versatilis (strain Ellin345): hldE, Bifunctional protein HldE (Q1IJZ0; by sequence model)
- Magnetococcus marinus (strain ATCC BAA-1437 / JCM 17883 / MC-1): hldE, Bifunctional protein HldE (A0L7X0; by sequence model)
- Mannheimia succiniciproducens (strain KCTC 0769BP / MBEL55E): hldE, Bifunctional protein HldE (Q65T41; by sequence model)
- Marinobacter nauticus (strain ATCC 700491 / DSM 11845 / VT8) (Marinobacter aquaeolei): hldE, Bifunctional protein HldE (A1TYR4; by sequence model)
- Marinomonas sp. (strain MWYL1): hldE, Bifunctional protein HldE (A6W0Z9; by sequence model)
- Mesorhizobium japonicum (strain LMG 29417 / CECT 9101 / MAFF 303099) (Mesorhizobium loti (strain MAFF 303099)): hldE, Bifunctional protein HldE (Q98I54; by sequence model)
- Methylobacillus flagellatus (strain ATCC 51484 / DSM 6875 / VKM B-1610 / KT): hldE, Bifunctional protein HldE (Q1H3A0; by sequence model)
- Methylococcus capsulatus (strain ATCC 33009 / NCIMB 11132 / Bath): hldE, Bifunctional protein HldE (Q607M3; by sequence model)
- Nitratiruptor sp. (strain SB155-2): hldE, Bifunctional protein HldE (A6Q4Z6; by sequence model)
- Nitrobacter hamburgensis (strain DSM 10229 / NCIMB 13809 / X14): hldE, Bifunctional protein HldE (Q1QNS3; by sequence model)
- Nitrobacter winogradskyi (strain ATCC 25391 / DSM 10237 / CIP 104748 / NCIMB 11846 / Nb-255): hldE, Bifunctional protein HldE (Q3STQ8; by sequence model)
- Nitrosococcus oceani (strain ATCC 19707 / BCRC 17464 / JCM 30415 / NCIMB 11848 / C-107): hldE, Bifunctional protein HldE (Q3J7Y0; by sequence model)
- Paramagnetospirillum magneticum (strain ATCC 700264 / AMB-1) (Magnetospirillum magneticum): hldE, Bifunctional protein HldE (Q2W993; by sequence model)
- Parvibaculum lavamentivorans (strain DS-1 / DSM 13023 / NCIMB 13966): hldE, Bifunctional protein HldE (A7HUC7; by sequence model)
- Pasteurella multocida (strain Pm70): hldE, Bifunctional protein HldE (Q9CME6; by sequence model)
- Pectobacterium atrosepticum (strain SCRI 1043 / ATCC BAA-672) (Erwinia carotovora subsp. atroseptica): hldE, Bifunctional protein HldE (Q6D164; by sequence model)
- Pectobacterium carotovorum subsp. carotovorum (strain PC1): hldE, Bifunctional protein HldE (C6DDL3; by sequence model)
- Pelobacter propionicus (strain DSM 2379 / NBRC 103807 / OttBd1): hldE, Bifunctional protein HldE (A1AV12; by sequence model)
- Photobacterium profundum (strain SS9): hldE, Bifunctional protein HldE (Q6LUZ5; by sequence model)
- Photorhabdus laumondii subsp. laumondii (strain DSM 15139 / CIP 105565 / TT01) (Photorhabdus luminescens subsp. laumondii): hldE, Bifunctional protein HldE (Q7N0C3; by sequence model)
- Proteus mirabilis (strain HI4320): hldE, Bifunctional protein HldE (B4EW46; by sequence model)
- Pseudoalteromonas translucida (strain TAC 125): hldE, Bifunctional protein HldE (Q3IHX7; by sequence model)
- Pseudomonas aeruginosa (strain ATCC 15692 / DSM 22644 / CIP 104116 / JCM 14847 / LMG 12228 / 1C / PRS 101 / PAO1): hldE, Bifunctional protein HldE (Q9HUG9; by sequence model)
- Pseudomonas aeruginosa (strain LESB58): hldE, Bifunctional protein HldE (B7V388; by sequence model)
- Pseudomonas aeruginosa (strain UCBPP-PA14): hldE, Bifunctional protein HldE (Q02F21; by sequence model)
- Pseudomonas entomophila (strain DSM 28517 / CCUG 61470 / CECT 7985 / L48): hldE, Bifunctional protein HldE (Q1I411; by sequence model)
- Pseudomonas fluorescens (strain ATCC BAA-477 / NRRL B-23932 / Pf-5): hldE, Bifunctional protein HldE (Q4KJA9; by sequence model)
- Pseudomonas fluorescens (strain Pf0-1): hldE, Bifunctional protein HldE (Q3KJ28; by sequence model)
- Pseudomonas fluorescens (strain SBW25): hldE, Bifunctional protein HldE (C3KDB8; by sequence model)
- Pseudomonas paraeruginosa (strain DSM 24068 / PA7) (Pseudomonas aeruginosa (strain PA7)): hldE, Bifunctional protein HldE (A6VDB5; by sequence model)
- Pseudomonas putida (strain ATCC 47054 / DSM 6125 / CFBP 8728 / NCIMB 11950 / KT2440): hldE, Bifunctional protein HldE (Q88D93; by sequence model)
- Pseudomonas putida (strain ATCC 700007 / DSM 6899 / JCM 31910 / BCRC 17059 / LMG 24140 / F1): hldE, Bifunctional protein HldE (A5W9W6; by sequence model)
- Pseudomonas putida (strain GB-1): hldE, Bifunctional protein HldE (B0KL32; by sequence model)
- Pseudomonas putida (strain W619): hldE, Bifunctional protein HldE (B1J331; by sequence model)
- Pseudomonas savastanoi pv. phaseolicola (strain 1448A / Race 6) (Pseudomonas syringae pv. phaseolicola (strain 1448A / Race 6)): hldE, Bifunctional protein HldE (Q48P39; by sequence model)
- Pseudomonas syringae pv. syringae (strain B728a): hldE, Bifunctional protein HldE (Q4ZZ15; by sequence model)
- Pseudomonas syringae pv. tomato (strain ATCC BAA-871 / DC3000): hldE, Bifunctional protein HldE (Q87VF4; by sequence model)
- Psychromonas ingrahamii (strain DSM 17664 / CCUG 51855 / 37): hldE, Bifunctional protein HldE (A1SZY2; by sequence model)
- Rhodopseudomonas palustris (strain ATCC BAA-98 / CGA009): hldE, Bifunctional protein HldE (Q6N2R5; by sequence model)
- Rhodopseudomonas palustris (strain BisA53): hldE, Bifunctional protein HldE (Q07RN1; by sequence model)
- Rhodopseudomonas palustris (strain BisB18): hldE, Bifunctional protein HldE (Q219E2; by sequence model)
- Rhodopseudomonas palustris (strain BisB5): hldE, Bifunctional protein HldE (Q13AN7; by sequence model)
- Rhodopseudomonas palustris (strain HaA2): hldE, Bifunctional protein HldE (Q2IZP7; by sequence model)
- Rhodopseudomonas palustris (strain TIE-1): hldE, Bifunctional protein HldE (B3QJ47; by sequence model)
- Rhodospirillum rubrum (strain ATCC 11170 / ATH 1.1.1 / DSM 467 / LMG 4362 / NCIMB 8255 / S1): hldE, Bifunctional protein HldE (Q2RY67; by sequence model)
- Salmonella agona (strain SL483): hldE, Bifunctional protein HldE (B5F696; by sequence model)
- Salmonella arizonae (strain ATCC BAA-731 / CDC346-86 / RSK2980): hldE, Bifunctional protein HldE (A9MPW3; by sequence model)
- Salmonella choleraesuis (strain SC-B67): hldE, Bifunctional protein HldE (Q57JQ9; by sequence model)
- Salmonella dublin (strain CT_02021853): hldE, Bifunctional protein HldE (B5FHT5; by sequence model)
- Salmonella enteritidis PT4 (strain P125109): hldE, Bifunctional protein HldE (B5QZ36; by sequence model)
- Salmonella gallinarum (strain 287/91 / NCTC 13346): hldE, Bifunctional protein HldE (B5REF8; by sequence model)
- Salmonella heidelberg (strain SL476): hldE, Bifunctional protein HldE (B4TI51; by sequence model)
- Salmonella newport (strain SL254): hldE, Bifunctional protein HldE (B4T670; by sequence model)
- Salmonella paratyphi A (strain AKU_12601): hldE, Bifunctional protein HldE (B5BG11; by sequence model)
- Salmonella paratyphi A (strain ATCC 9150 / SARB42): hldE, Bifunctional protein HldE (Q5PC86; by sequence model)
- Salmonella paratyphi B (strain ATCC BAA-1250 / SPB7): hldE, Bifunctional protein HldE (A9N5X8; by sequence model)
- Salmonella paratyphi C (strain RKS4594): hldE, Bifunctional protein HldE (C0PYX3; by sequence model)
- Salmonella schwarzengrund (strain CVM19633): hldE, Bifunctional protein HldE (B4TVT4; by sequence model)
- Salmonella typhi: hldE, Bifunctional protein HldE (Q8XEW9; by sequence model)
- Salmonella typhimurium (strain LT2 / SGSC1412 / ATCC 700720): hldE, Bifunctional protein HldE (Q7CPR9)
- Serratia proteamaculans (strain 568): hldE, Bifunctional protein HldE (A8GJU3; by sequence model)
- Shewanella amazonensis (strain ATCC BAA-1098 / SB2B): hldE, Bifunctional protein HldE (A1S3I3; by sequence model)
- Shewanella baltica (strain OS155 / ATCC BAA-1091): hldE, Bifunctional protein HldE (A3D837; by sequence model)
- Shewanella baltica (strain OS185): hldE, Bifunctional protein HldE (A6WJS7; by sequence model)
- Shewanella baltica (strain OS195): hldE, Bifunctional protein HldE (A9L2P0; by sequence model)
- Shewanella baltica (strain OS223): hldE, Bifunctional protein HldE (B8EE43; by sequence model)
- Shewanella denitrificans (strain OS217 / ATCC BAA-1090 / DSM 15013): hldE, Bifunctional protein HldE (Q12RC7; by sequence model)
- Shewanella frigidimarina (strain NCIMB 400): hldE, Bifunctional protein HldE (Q07Y78; by sequence model)
- Shewanella halifaxensis (strain HAW-EB4): hldE, Bifunctional protein HldE (B0TTF2; by sequence model)
- Shewanella loihica (strain ATCC BAA-1088 / PV-4): hldE, Bifunctional protein HldE (A3QAN3; by sequence model)
- Shewanella oneidensis (strain ATCC 700550 / JCM 31522 / CIP 106686 / LMG 19005 / NCIMB 14063 / MR-1): hldE, Bifunctional protein HldE (Q8EAZ2; by sequence model)
- Shewanella pealeana (strain ATCC 700345 / ANG-SQ1): hldE, Bifunctional protein HldE (A8H086; by sequence model)
- Shewanella piezotolerans (strain WP3 / JCM 13877): hldE, Bifunctional protein HldE (B8CVJ1; by sequence model)
- Shewanella putrefaciens (strain CN-32 / ATCC BAA-453): hldE, Bifunctional protein HldE (A4Y9Z9; by sequence model)
- Shewanella sediminis (strain HAW-EB3): hldE, Bifunctional protein HldE (A8FZZ3; by sequence model)
- Shewanella sp. (strain ANA-3): hldE, Bifunctional protein HldE (A0KTG8; by sequence model)
- Shewanella sp. (strain MR-4): hldE, Bifunctional protein HldE (Q0HFL0; by sequence model)
- Shewanella sp. (strain MR-7): hldE, Bifunctional protein HldE (Q0HYC0; by sequence model)
- Shewanella sp. (strain W3-18-1): hldE, Bifunctional protein HldE (A1RGD1; by sequence model)
- Shigella boydii serotype 18 (strain CDC 3083-94 / BS512): hldE, Bifunctional protein HldE (B2U1F7; by sequence model)
- Shigella boydii serotype 4 (strain Sb227): hldE, Bifunctional protein HldE (Q31WY3; by sequence model)
- Shigella dysenteriae serotype 1 (strain Sd197): hldE, Bifunctional protein HldE (Q32BR2; by sequence model)
- Shigella flexneri: hldE, Bifunctional protein HldE (Q7UBI8; by sequence model)
- Shigella flexneri serotype 5b (strain 8401): hldE, Bifunctional protein HldE (Q0T0L1; by sequence model)
- Shigella sonnei (strain Ss046): hldE, Bifunctional protein HldE (Q3YXJ0; by sequence model)
- Sodalis glossinidius (strain morsitans): hldE, Bifunctional protein HldE (Q2NWD9; by sequence model)
- Streptomyces coelicolor (strain ATCC BAA-471 / A3(2) / M145): hldE, Bifunctional protein HldE (Q9Z5B5; by sequence model)
- Stutzerimonas stutzeri (strain A1501) (Pseudomonas stutzeri): hldE, Bifunctional protein HldE (A4VR47; by sequence model)
- Sulfurimonas denitrificans (strain ATCC 33889 / DSM 1251) (Thiomicrospira denitrificans (strain ATCC 33889 / DSM 1251)): hldE, Bifunctional protein HldE (Q30T22; by sequence model)
- Syntrophotalea carbinolica (strain DSM 2380 / NBRC 103641 / GraBd1) (Pelobacter carbinolicus): hldE, Bifunctional protein HldE (Q3A526; by sequence model)
- Trichlorobacter lovleyi (strain ATCC BAA-1151 / DSM 17278 / SZ) (Geobacter lovleyi): hldE, Bifunctional protein HldE (B3E5M9; by sequence model)
- Vibrio atlanticus (strain LGP32) (Vibrio splendidus (strain Mel32)): hldE, Bifunctional protein HldE (B7VIX1; by sequence model)
- Vibrio campbellii (strain ATCC BAA-1116): hldE, Bifunctional protein HldE (A7MWN3; by sequence model)
- Vibrio cholerae serotype O1 (strain ATCC 39541 / Classical Ogawa 395 / O395): hldE, Bifunctional protein HldE (A5F5J2; by sequence model)
- Vibrio cholerae serotype O1 (strain M66-2): hldE, Bifunctional protein HldE (C3LQY0; by sequence model)
- Vibrio parahaemolyticus serotype O3:K6 (strain RIMD 2210633): hldE, Bifunctional protein HldE (Q87SJ9; by sequence model)
- Vibrio vulnificus (strain CMCP6): hldE, Bifunctional protein HldE (Q8DEH7; by sequence model)
- Vibrio vulnificus (strain YJ016): hldE, Bifunctional protein HldE (Q7MNY3; by sequence model)
- Wolinella succinogenes (strain ATCC 29543 / DSM 1740 / CCUG 13145 / JCM 31913 / LMG 7466 / NCTC 11488 / FDC 602W) (Vibrio succinogenes): hldE, Bifunctional protein HldE (Q7M9U1; by sequence model)
- Yersinia enterocolitica serotype O:8 / biotype 1B (strain NCTC 13174 / 8081): hldE, Bifunctional protein HldE (A1JQV6; by sequence model)
- Yersinia pestis: hldE, Bifunctional protein HldE (Q8ZI60; by sequence model)
- Yersinia pestis (strain Pestoides F): hldE, Bifunctional protein HldE (A4THT9; by sequence model)
- Yersinia pestis bv. Antiqua (strain Angola): hldE, Bifunctional protein HldE (A9R7D5; by sequence model)
- Yersinia pestis bv. Antiqua (strain Antiqua): hldE, Bifunctional protein HldE (Q1C374; by sequence model)
- Yersinia pestis bv. Antiqua (strain Nepal516): hldE, Bifunctional protein HldE (Q1CMD4; by sequence model)
- Yersinia pseudotuberculosis serotype I (strain IP32953): hldE, Bifunctional protein HldE (Q665V3; by sequence model)
- Yersinia pseudotuberculosis serotype IB (strain PB1/+): hldE, Bifunctional protein HldE (B2K2H4; by sequence model)
- Yersinia pseudotuberculosis serotype O:1b (strain IP 31758): hldE, Bifunctional protein HldE (A7FE79; by sequence model)
- Yersinia pseudotuberculosis serotype O:3 (strain YPIII): hldE, Bifunctional protein HldE (B1JM26; by sequence model)

Literature: PMID:11751812, PMID:10629197, PMID:39116220
